Pathway: N(7)-methylguanine-tRNA biosynthesis
Organism: Aspergillus fischeri (strain ATCC 1020 / DSM 3700 / CBS 544.65 / FGSC A1164 / JCM 1740 / NRRL 181 / WB 181) (Neosartorya fischeri)

Class: tRNA modification

Member: tRNA (guanine-N(7)-)-methyltransferase, gene trm8, UniProt A1CWA9, EC 2.1.1.33
  guanosine(46) in tRNA + S-adenosyl-L-methionine = N(7)-methylguanosine(46) in tRNA + S-adenosyl-L-homocysteine [RHEA:42708]
  Location: Nucleus
  Function: Catalyzes the formation of N(7)-methylguanine at position 46 (m7G46) in tRNA.
  Evidence for the pathway: by sequence model
